Enzyme: dihydromonacolin L hydroxylase
EC 1.14.14.124
Class: Oxidoreductases > Acting on paired donors, with incorporation or reduction of molecular oxygen > With reduced flavin or flavoprotein as one donor, and incorporation of one atom of oxygen into the other donor
Systematic name: dihydromonacolin L acid,[reduced NADPH---hemoprotein reductase]:oxygen oxidoreductase (3-hydroxylating)
Also called: LovA (ambiguous)

Reaction
* dihydromonacolin L acid + O2 + [reduced NADPH---hemoprotein reductase] = monacolin L acid + [oxidized NADPH---hemoprotein reductase] + 2 H2O (overall reaction)
* (1a) dihydromonacolin L acid + O2 + [reduced NADPH---hemoprotein reductase] = 3alpha-hydroxy-3,5-dihydromonacolin L acid + [oxidized NADPH---hemoprotein reductase] + H2O
* (1b) 3alpha-hydroxy-3,5-dihydromonacolin L acid = monacolin L acid + H2O (spontaneous)

Reactions in KEGG
* Dihydromonacolin L acid + Oxygen + [Reduced NADPH---hemoprotein reductase] <=> Monacolin L acid + [Oxidized NADPH---hemoprotein reductase] + 2 H2O (R10793)
* Dihydromonacolin L acid + Oxygen + [Reduced NADPH---hemoprotein reductase] <=> 3alpha-Hydroxy-3,5-dihydromonacolin L acid + [Oxidized NADPH---hemoprotein reductase] + H2O (R10791)
* 3alpha-Hydroxy-3,5-dihydromonacolin L acid <=> Monacolin L acid + H2O (R10792)

Substrates
* dihydromonacolin L acid; O2; [reduced NADPH---hemoprotein reductase]; 3alpha-hydroxy-3,5-dihydromonacolin L acid

Products
* monacolin L acid; [oxidized NADPH---hemoprotein reductase]; H2O; 3alpha-hydroxy-3,5-dihydromonacolin L acid

Pathways
* Biosynthesis of various other secondary metabolites (map00997)
* Metabolic pathways (map01100)
* Biosynthesis of secondary metabolites (map01110)

Comment
* A cytochrome P-450 (heme-thiolate) protein. The dehydration of 3alpha-hydroxy-3,5-dihydromonacolin L acid is believed to be spontaneous [1,2]. The enzyme from fungi also catalyses the reaction of EC 1.14.14.125, monacolin L hydroxylase [3].

Orthologs
* dihydromonacolin L/monacolin L hydroxylase (LOVA, CYP68R1, K20980)

History
* EC 1.14.14.124 created 2014 as EC 1.14.13.197, transferred 2018 to EC 1.14.14.124

References
* Treiber LR et al. Origin of monacolin L from Aspergillus terreus cultures. J Antibiot (Tokyo) 42:30-6 (1989) PMID:2921224
* Nakamura T et al. Isolation and biosynthesis of 3 alpha-hydroxy-3,5-dihydromonacolin L. J Antibiot (Tokyo) 43:1597-600 (1990) PMID:2276977
* Barriuso J et al. Double oxidation of the cyclic nonaketide dihydromonacolin L to monacolin J by a single cytochrome P450 monooxygenase, LovA. J Am Chem Soc 133:8078-81 (2011) PMID:21495633
